MNXR94795: 2-deoxy-D-ribose 1-phosphate phosphorylase

Reaction: 2-deoxy-alpha-D-ribose 1-phosphate + H2O = 2-deoxy-D-ribose + phosphate
Mass and charge balanced.
Compounds:
- 2-deoxy-alpha-D-ribose 1-phosphate (MNXM1108138; chebi:57259), C5H9O7P, charge -2, SMILES O=P([O-])([O-])O[C@@H]1C[C@H](O)[C@@H](CO)O1
- H2O (WATER; mnx:WATER), H2O, charge 0, SMILES [H]O[H]
- 2-deoxy-D-ribose (MNXM1371289; chebi:90761), C5H10O4, charge 0, SMILES OC[C@H]1OC(O)C[C@@H]1O
- phosphate (MNXM9; chebi:43474), HO4P, charge -2, SMILES [H]OP(=O)([O-])[O-]

The same reaction in each source database:
- BiGG 2DR1PP (2-deoxy-D-ribose 1-phosphate phosphorylase): Phosphate + Deoxyribose C5H10O4 = 2-Deoxy-D-ribose 1-phosphate + H2O H2O
